Isogloboside Gal-iGb4Cer (d18:1(4E))

SwissLipids class SLM:000758274.
Synonyms: beta-D-Gal-(1->3)-beta-D-GalNAc-(1->3)-alpha-D-Gal-(1->4)-beta-D-Gal-(1->4)-beta-D-Glc-(1<->1')-ceramide(d18:1(4E))
Parent class: Isogloboside Gal-iGb4Cer
Formula: C51H89N2O28R
SMILES: O([C@@H]1[C@H](O[C@@H](OC[C@@H]([C@@H](/C=C/CCCCCCCCCCCCC)O)NC(=O)*)[C@@H]([C@H]1O)O)CO)[C@@H]2O[C@@H]([C@@H]([C@@H]([C@H]2O)O[C@H]3O[C@@H]([C@@H]([C@@H]([C@H]3O)O[C@H]4[C@@H]([C@H]([C@H]([C@@H](CO)O4)O)O[C@@H]5O[C@@H]([C@@H]([C@@H]([C@H]5O)O)O)CO)NC(C)=O)O)CO)O)CO
ChEBI: CHEBI:141066
Lipid structures in the class: 85